GSK3A/B: regulation, cellular functions and diseases
Macrophage Function and the Role of GSK3. Sarvatit Patel, et al. Int J Mol Sci. 2021 Feb;22(4):2206. PMC7926541, F2

GSK3α/β: regulation, cellular functions and diseases. Three cellular signaling pathways are directly involved in GSK3α/β regulation: (1) insulin binds to the insulin receptor and activates the PI3-Akt pathway leading to GSK3α/β inhibition; (2) endoplasmic reticulum stress (ER stress) signaling and/or unfolded protein response (UPR) activation promotes the activation of GSK3α/β through the endoplasmic reticulum kinase (PERK) pathway; and (3) Wnt ligands bind to the Frizzled receptor and induces the formation of a complex of the scaffold protein axin, APC, CK1 and the kinase Dishevelled, which phosphorylates and inactivates GSK3α/β. The complex interplay between these pathways regulates the network of signaling pathways that modulate cell viability and metabolism.

Possible Homo sapiens genes, matched automatically to the figure's text: WNT1, WNT5A, WNT6, WNT7A, WNT8A, WNT8B, WNT10B, WNT2B, WNT16, WNT2, WNT3, WNT7B, WNT11, WNT9A, WNT9B, WNT4, WNT10A, WNT5B, WNT3A, IRS1, IRS4, IRS2, PIK3CA, PIK3CG, PIK3R3, PIK3R4, PIK3CB, PIK3CD, PIK3R5, PIK3R6, EIF2AK3, AKT2, AKT3, AKT1, AXIN1, AXIN2, CSNK1A1, GSK3A, APC
